RPL22B (SGD:S000006436)
Organism: Saccharomyces cerevisiae S288C
Type: Gene Ontology causal activity model

Annotated activities:
- RPL22B acts in cytosolic large ribosomal subunit assembly [genetic interaction: PMID 42863563]
- RPL22B acts in cytoplasmic translation [direct assay, genetic interaction: PMID 27478489, PMID 6814480]
- RPL22B has structural constituent of ribosome [direct assay: PMID 6814480]
Other statements:
- RPL22B (part of cytosolic large ribosomal subunit) [direct assay: PMID 6814480]